Organism: Saccharomyces cerevisiae S288C
Location: Membrane; Multi-pass membrane protein (Potential)
General function: Involved in ATP binding
Specific function: Transporter involved in the uptake of sterol

Metabolites:
Lanosterin; episterol; ergosterol; 24-methylidene-5alpha-cholest-8-en-3beta-ol; lanosterol; zymosterol

Gene Ontology:
Component: intrinsic to membrane; integral to membrane; cell part; membrane; membrane part
Function: hydrolase activity, acting on acid anhydrides, in phosphorus-containing anhydrides; primary active transmembrane transporter activity; P-P-bond-hydrolysis-driven transmembrane transporter activity; binding; ATPase activity, coupled to transmembrane movement of substances; nucleoside binding; pyrophosphatase activity; purine nucleoside binding; nucleoside-triphosphatase activity; adenyl nucleotide binding; ATPase activity; adenyl ribonucleotide binding; ATP binding; nucleotide binding; transporter activity; transmembrane transporter activity; active transmembrane transporter activity; catalytic activity; hydrolase activity; hydrolase activity, acting on acid anhydrides
Process: establishment of localization; transport

References:
PMID 9169874, PMID 12077145

Protein: ATP-dependent permease AUS1 (AUS1, YOR011W, UniProt Q08409)